Alternans and spiral breakup in a human ventricular tissue model (CellML model, repository CardiacModelling/Gamma_0)

Publication: PMID 16565318

This is the EPICARDIAL CELL VARIANT of the model. This model was created by Penny Noble of Oxford University and is known to read in COR and PCEnv. A stimulus protocol has been added that allows the model to simulate multiple action potentials at 1Hz.
ABSTRACT: Ventricular fibrillation (VF) is one of the main causes of death in the Western world. According to one hypothesis, the chaotic excitation dynamics during VF are the result of dynamical instabilities in action potential duration (APD) the occurrence of which requires that the slope of the APD restitution curve exceeds 1. Other factors such as electrotonic coupling and cardiac memory also determine whether these instabilities can develop. In this paper we study the conditions for alternans and spiral breakup in human cardiac tissue. Therefore, we develop a new version of our human ventricular cell model, which is based on recent experimental measurements of human APD restitution and includes a more extensive description of intracellular calcium dynamics. We apply this model to study the conditions for electrical instability in single cells, for reentrant waves in a ring of cells, and for reentry in two-dimensional sheets of ventricular tissue. We show that an important determinant for the onset of instability is the recovery dynamics of the fast sodium current. Slower sodium current recovery leads to longer periods of spiral wave rotation and more gradual conduction velocity restitution, both of which suppress restitution-mediated instability. As a result, maximum restitution slopes considerably exceeding 1 (up to 1.5) may be necessary for electrical instability to occur. Although slopes necessary for the onset of instabilities found in our study exceed 1, they are within the range of experimentally measured slopes. Therefore, we conclude that steep APD restitution-mediated instability is a potential mechanism for VF in the human heart.
The original paper reference is cited below:
Alternans and spiral breakup in a human ventricular tissue model, K.H.W.J. ten Tusscher, A.V. Panfilov, Sep 2006, American Journal of Physiology, Heart and Circulatory Physiology, 291 3, H1088-1100. PubMed ID: 16565318

Component membrane
  values: C0 = 9.47597 millimolar, R = 8.31447 joule per mole kelvin, T = 310 kelvin, F = 96.4853 coulomb per millimole, Cm = 0.000185 microF, V_c = 0.016404 nanolitre, stim_start = 10 millisecond, stim_period = 1000 millisecond, stim_duration = 1 millisecond, stim_amplitude = -52 picoA per picoF
  i_Stim = {stim_amplitude if time - floor(time / stim_period) * stim_period >= stim_start and time - floor(time / stim_period) * stim_period <= stim_start + stim_duration; otherwise 0}
  V = F / Cm * V_c * (K_i + Na_i + 2 * Ca_i_tot + 2 * V_sr / V_c * Ca_SR_tot + 2 * V_ss / V_c * Ca_ss_tot - K_o - Ca_o - Na_o - C0)
Component reversal_potentials
  values: P_kna = 0.03
  E_Na = R * T / F * ln(Na_o / Na_i)
  E_K = R * T / F * ln(K_o / K_i)
  E_Ks = R * T / F * ln((K_o + P_kna * Na_o) / (K_i + P_kna * Na_i))
  E_Ca = 0.5 * R * T / F * ln(Ca_o / Ca_i)
Component inward_rectifier_potassium_current
  values: g_K1 = 5.405 nanoS per picoF
  alpha_K1 = 0.1 / (1 + exp(0.06 * (V - E_K - 200)))
  beta_K1 = (3 * exp(0.0002 * (V - E_K + 100)) + exp(0.1 * (V - E_K - 10))) / (1 + exp((-0.5) * (V - E_K)))
  xK1_inf = alpha_K1 / (alpha_K1 + beta_K1)
  i_K1 = g_K1 * xK1_inf * sqrt(K_o / 5.4) * (V - E_K)
Component rapid_time_dependent_potassium_current
  values: g_Kr = 0.153 nanoS per picoF
  i_Kr = g_Kr * sqrt(K_o / 5.4) * Xr1 * Xr2 * (V - E_K)
Component rapid_time_dependent_potassium_current_Xr1_gate
  values: Xr1 = 0.00621
  xr1_inf = 1 / (1 + exp((-26 - V) / 7))
  alpha_xr1 = 450 / (1 + exp((-45 - V) / 10))
  beta_xr1 = 6 / (1 + exp((V + 30) / 11.5))
  tau_xr1 = 1 * alpha_xr1 * beta_xr1
  d(Xr1)/dtime = (xr1_inf - Xr1) / tau_xr1
Component rapid_time_dependent_potassium_current_Xr2_gate
  values: Xr2 = 0.4712
  xr2_inf = 1 / (1 + exp((V + 88) / 24))
  alpha_xr2 = 3 / (1 + exp((-60 - V) / 20))
  beta_xr2 = 1.12 / (1 + exp((V - 60) / 20))
  tau_xr2 = 1 * alpha_xr2 * beta_xr2
  d(Xr2)/dtime = (xr2_inf - Xr2) / tau_xr2
Component slow_time_dependent_potassium_current
  values: g_Ks = 0.392 nanoS per picoF
  i_Ks = g_Ks * Xs^2 * (V - E_Ks)
Component slow_time_dependent_potassium_current_Xs_gate
  values: Xs = 0.0095
  xs_inf = 1 / (1 + exp((-5 - V) / 14))
  alpha_xs = 1400 / sqrt(1 + exp((5 - V) / 6))
  beta_xs = 1 / (1 + exp((V - 35) / 15))
  tau_xs = 1 * alpha_xs * beta_xs + 80
  d(Xs)/dtime = (xs_inf - Xs) / tau_xs
Component fast_sodium_current
  values: g_Na = 14.838 nanoS per picoF
  i_Na = g_Na * m^3 * h * j * (V - E_Na)
Component fast_sodium_current_m_gate
  values: m = 0.00172
  m_inf = 1 / (1 + exp((-56.86 - V) / 9.03))^2
  alpha_m = 1 / (1 + exp((-60 - V) / 5))
  beta_m = 0.1 / (1 + exp((V + 35) / 5)) + 0.1 / (1 + exp((V - 50) / 200))
  tau_m = 1 * alpha_m * beta_m
  d(m)/dtime = (m_inf - m) / tau_m
Component fast_sodium_current_h_gate
  values: h = 0.7444
  h_inf = 1 / (1 + exp((V + 71.55) / 7.43))^2
  alpha_h = {0.057 * exp((-(V + 80)) / 6.8) if V < -40; otherwise 0}
  beta_h = {2.7 * exp(0.079 * V) + 310000 * exp(0.3485 * V) if V < -40; otherwise 0.77 / (0.13 * (1 + exp((V + 10.66) / (-11.1))))}
  tau_h = 1 / (alpha_h + beta_h)
  d(h)/dtime = (h_inf - h) / tau_h
Component fast_sodium_current_j_gate
  values: j = 0.7045
  j_inf = 1 / (1 + exp((V + 71.55) / 7.43))^2
  alpha_j = {((-25428) * exp(0.2444 * V) - 6.948e-06 * exp((-0.04391) * V)) * (V + 37.78) / 1 / (1 + exp(0.311 * (V + 79.23))) if V < -40; otherwise 0}
  beta_j = {0.02424 * exp((-0.01052) * V) / (1 + exp((-0.1378) * (V + 40.14))) if V < -40; otherwise 0.6 * exp(0.057 * V) / (1 + exp((-0.1) * (V + 32)))}
  tau_j = 1 / (alpha_j + beta_j)
  d(j)/dtime = (j_inf - j) / tau_j
Component sodium_background_current
  values: g_bna = 0.00029 nanoS per picoF
  i_b_Na = g_bna * (V - E_Na)
Component L_type_Ca_current
  values: g_CaL = 0.0398 litre per farad second
  i_CaL = g_CaL * d * f * f2 * fCass * 4 * (V - 15) * F^2 / (R * T) * (0.25 * Ca_ss * exp(2 * (V - 15) * F / (R * T)) - Ca_o) / (exp(2 * (V - 15) * F / (R * T)) - 1)
Component L_type_Ca_current_d_gate
  values: d = 3.373e-05
  d_inf = 1 / (1 + exp((-8 - V) / 7.5))
  alpha_d = 1.4 / (1 + exp((-35 - V) / 13)) + 0.25
  beta_d = 1.4 / (1 + exp((V + 5) / 5))
  gamma_d = 1 / (1 + exp((50 - V) / 20))
  tau_d = 1 * alpha_d * beta_d + gamma_d
  d(d)/dtime = (d_inf - d) / tau_d
Component L_type_Ca_current_f_gate
  values: f = 0.7888
  f_inf = 1 / (1 + exp((V + 20) / 7))
  tau_f = 1102.5 * exp((-(V + 27)^2) / 225) + 200 / (1 + exp((13 - V) / 10)) + 180 / (1 + exp((V + 30) / 10)) + 20
  d(f)/dtime = (f_inf - f) / tau_f
Component L_type_Ca_current_f2_gate
  values: f2 = 0.9755
  f2_inf = 0.67 / (1 + exp((V + 35) / 7)) + 0.33
  tau_f2 = 562 * exp((-(V + 27)^2) / 240) + 31 / (1 + exp((25 - V) / 10)) + 80 / (1 + exp((V + 30) / 10))
  d(f2)/dtime = (f2_inf - f2) / tau_f2
Component L_type_Ca_current_fCass_gate
  values: fCass = 0.9953
  fCass_inf = 0.6 / (1 + (Ca_ss / 0.05)^2) + 0.4
  tau_fCass = 80 / (1 + (Ca_ss / 0.05)^2) + 2
  d(fCass)/dtime = (fCass_inf - fCass) / tau_fCass
Component calcium_background_current
  values: g_bca = 0.000592 nanoS per picoF
  i_b_Ca = g_bca * (V - E_Ca)
Component transient_outward_current
  values: g_to = 0.294 nanoS per picoF
  i_to = g_to * r * s * (V - E_K)
Component transient_outward_current_s_gate
  values: s = 0.999998
  s_inf = 1 / (1 + exp((V + 20) / 5))
  tau_s = 85 * exp((-(V + 45)^2) / 320) + 5 / (1 + exp((V - 20) / 5)) + 3
  d(s)/dtime = (s_inf - s) / tau_s
Component transient_outward_current_r_gate
  values: r = 2.42e-08
  r_inf = 1 / (1 + exp((20 - V) / 6))
  tau_r = 9.5 * exp((-(V + 40)^2) / 1800) + 0.8
  d(r)/dtime = (r_inf - r) / tau_r
Component sodium_potassium_pump_current
  values: P_NaK = 2.724 picoA per picoF, K_mk = 1 millimolar, K_mNa = 40 millimolar
  i_NaK = P_NaK * K_o / (K_o + K_mk) * Na_i / (Na_i + K_mNa) / (1 + 0.1245 * exp((-0.1) * V * F / (R * T)) + 0.0353 * exp((-V) * F / (R * T)))
Component sodium_calcium_exchanger_current
  values: K_NaCa = 1000 picoA per picoF, K_sat = 0.1, alpha = 2.5, gamma = 0.35, Km_Ca = 1.38 millimolar, Km_Nai = 87.5 millimolar
  i_NaCa = K_NaCa * (exp(gamma * V * F / (R * T)) * Na_i^3 * Ca_o - exp((gamma - 1) * V * F / (R * T)) * Na_o^3 * Ca_i * alpha) / ((Km_Nai^3 + Na_o^3) * (Km_Ca + Ca_o) * (1 + K_sat * exp((gamma - 1) * V * F / (R * T))))
Component calcium_pump_current
  values: g_pCa = 0.1238 picoA per picoF, K_pCa = 0.0005 millimolar
  i_p_Ca = g_pCa * Ca_i / (Ca_i + K_pCa)
Component potassium_pump_current
  values: g_pK = 0.0146 nanoS per picoF
  i_p_K = g_pK * (V - E_K) / (1 + exp((25 - V) / 5.98))
Component calcium_dynamics
  values: Ca_i = 0.000106106 millimolar, Ca_o = 2 millimolar, Ca_SR = 3.56284 millimolar, Ca_ss = 0.000220921 millimolar, R_prime = 0.986743, k1_prime = 0.15 per millimolar2 per millisecond, k2_prime = 0.045 per millimolar per millisecond, k3 = 0.06 per millisecond, k4 = 0.005 per millisecond, EC = 1.5 millimolar, max_sr = 2.5, min_sr = 1, V_rel = 0.102 per millisecond, V_xfer = 0.0038 per millisecond, K_up = 0.00025 millimolar, V_leak = 0.00036 per millisecond, Vmax_up = 0.006375 millimolar per millisecond, Buf_c = 0.2 millimolar, K_buf_c = 0.001 millimolar, Buf_sr = 10 millimolar, K_buf_sr = 0.3 millimolar, Buf_ss = 0.4 millimolar, K_buf_ss = 0.00025 millimolar, V_sr = 0.001094 nanolitre, V_ss = 5.468e-05 nanolitre
  i_rel = V_rel * O * (Ca_SR - Ca_ss)
  i_up = Vmax_up / (1 + K_up^2 / Ca_i^2)
  i_leak = V_leak * (Ca_SR - Ca_i)
  i_xfer = V_xfer * (Ca_ss - Ca_i)
  O = k1 * Ca_ss^2 * R_prime / (k3 + k1 * Ca_ss^2)
  d(R_prime)/dtime = (-k2) * Ca_ss * R_prime + k4 * (1 - R_prime)
  k1 = k1_prime / kcasr
  k2 = k2_prime * kcasr
  kcasr = max_sr - (max_sr - min_sr) / (1 + (EC / Ca_SR)^2)
  Ca_i_bufc = 1 / (1 + Buf_c * K_buf_c / (Ca_i + K_buf_c)^2)
  Ca_sr_bufsr = 1 / (1 + Buf_sr * K_buf_sr / (Ca_SR + K_buf_sr)^2)
  Ca_ss_bufss = 1 / (1 + Buf_ss * K_buf_ss / (Ca_ss + K_buf_ss)^2)
  Ca_i_tot = Ca_i + Ca_i * Buf_c / (Ca_i + K_buf_c)
  Ca_ss_tot = Ca_ss + Ca_ss * Buf_ss / (Ca_ss + K_buf_ss)
  Ca_SR_tot = Ca_SR + Ca_SR * Buf_sr / (Ca_SR + K_buf_sr)
  d(Ca_i)/dtime = Ca_i_bufc * ((i_leak - i_up) * V_sr / V_c + i_xfer - (i_b_Ca + i_p_Ca - 2 * i_NaCa) * Cm / (2 * V_c * F))
  d(Ca_SR)/dtime = Ca_sr_bufsr * (i_up - (i_rel + i_leak))
  d(Ca_ss)/dtime = Ca_ss_bufss * ((-1) * i_CaL * Cm / (2 * V_ss * F) + i_rel * V_sr / V_ss - i_xfer * V_c / V_ss)
Component sodium_dynamics
  values: Na_i = 10.1208 millimolar, Na_o = 140 millimolar
  d(Na_i)/dtime = (-1) * (i_Na + i_b_Na + 3 * i_NaK + 3 * i_NaCa) / (V_c * F) * Cm
Component potassium_dynamics
  values: K_i = 145 millimolar, K_o = 5.4 millimolar
  d(K_i)/dtime = (-1) * (i_K1 + i_to + i_Kr + i_Ks + i_p_K + i_Stim - 2 * i_NaK) / (V_c * F) * Cm